MNXR207097: reaction in the MetaNetX namespace

Reaction: S-methyl-5'-thioadenosine + Adenosylmethioninamine-potential = S-adenosyl 3-(methylsulfanyl)propylamine
Not balanced or not checked.

The same reaction in each source database:
- VMH r0001: S-Adenosylmethioninamine => 5-Methylthioadenosine + HC02119
